Text mining of the figure suggests these Homo sapiens genes: AXL, RET, FLT3, MTOR

Caption: Schematic representation of the possible therapeutic strategies coupling cabozantinib to other signaling inhibitors in preclinical models of HCC. It has been previously shown that cabozantinib treatment on HCC cells leads to the compensatory activation (dotted, black line) of the FAK pathway, in which the use of FAK inhibitors can overcome. A synergistic, antineoplastic effect has also been observed when cabozantinib was co-administered to AKT/mTOR inhibitors. In addition, targeting the IGFR1 and FGFR1 pathways might hinder the resistance of cancer cells to cabozantinib administration. A possible synergistic effect could also be achieved with the concomitant treatment with cabozantinib and immune checkpoint inhibitors, although the data in this regard are contradictory (question mark).
Paper: Cabozantinib for HCC Treatment, From Clinical Back to Experimental Models. Shanshan Deng, et al. Front Oncol. 2021;11:756672. PMC8548824, F3
Pathway figure: Cabozantinib for HCC Treatment, From Clinical Back to Experimental Models
